Possible mechanism of ginger in alleviating osteoporosis
Potential mechanism of ginger (Zingiber Officinale Roscoe) in alleviating osteoporosis. Miao Luo, et al. Front Pharmacol. 2025;16(NA). PMC12504468, F1

Possible mechanism of ginger in alleviating osteoporosis. Ginger and its active metabolites promote osteoblast differentiation by upregulating the expression of Runx2, Osterix, and OPG genes through the activation of the NF-κB and Wnt/β-catenin signaling pathways, regulation of GSK3β/Nrf2 pathway activity, inhibition of the MAPK pathway, and modulation of the RANK/RANKL/OPG signaling system. Simultaneously, they inhibit osteoclast differentiation by downregulating the expression of TRAP, MMP, and Oscar genes, thereby alleviating osteoporosis. The figure was drawn by Figdraw

Automatic matches of the figure's words to Homo sapiens gene names (unchecked): CTNNB1, RUNX2, OSCAR
